Amino Acids (Isoleucine II) in Methanothermobacter marburgensis str. Marburg
Subsystem of Casini2022 - Methanothermobacter marburgensis Marburg (BioModels MODEL2211290003), a genome-scale metabolic model of Methanothermobacter marburgensis str. Marburg. It holds 4 reactions and 4 genes.

reaction | equation | compartment | EC | gene rule | PMID
CimA: citramalate synthase | Acetyl-CoA + H2O + Pyruvate <-> Coenzyme A, CoA-SH + Intracellular proton, H+_c + (R)-2-Methylmalate, D-Citramalate | cytosol | 2.3.1.182 | ISG34_05495 | -
IPMI2: Citramalate dehydratase ((R)-2-Methylmalate hydro-lyase (2-methylmaleate-forming)) | (R)-2-Methylmalate, D-Citramalate <-> 2-Methylmaleate, Citraconate + H2O | cytosol | 4.2.1.35 | ISG34_08745 and ISG34_08750 | -
IPMI2: citramalate isomerase | H2O + 2-Methylmaleate, Citraconate <-> D-erythro-3-Methylmalate | cytosol | 4.2.1.35 | ISG34_08745 and ISG34_08750 | -
IPMDH: (2R,3S)-3-methylmalate NAD+ oxidoreductase | D-erythro-3-Methylmalate + NAD+ <-> 2-Oxobutanoate, 2-Oxobutyrate, 2-ketobutyric acid + CO2 + NADH | cytosol | 1.1.1.85 | ISG34_03170 | -